Organism: Homo sapiens
Category: Metabolic

Proteins:
Cytochrome P450 3A4 (CYP3A4, P08684)

Compounds and other labels in the diagram:
Flurbiprofen; Liver

Description:
Metabolites of Flurbiprofen are predicted with biotransformer.

References:
PMID 35536252, PMID 11181494, PMID 3460094, PMID 3267210

Pathway: Flurbiprofen Predicted Metabolism Pathway (SMP0174533)